Reaction: thiosulfate [side 1] + menaquinol-7 [side 2] = menaquinone-7 [side 2] + hydrogen sulfide [side 1] + sulfite [side 1]
Not balanced or not checked. Transport between compartments.
Compounds:
- thiosulfate (MNXM1094289; chebi:33542), HO3S2, charge -1, SMILES [H]SS(=O)(=O)[O-]
- menaquinol-7 (named as in the source reaction)
- menaquinone-7 (MNXM12236; chebi:44245), C46H64O2, charge 0, SMILES CC(C)=CCC/C(C)=C/CC/C(C)=C/CC/C(C)=C/CC/C(C)=C/CC/C(C)=C/CC/C(C)=C/CC1=C(C)C(=O)C2=CC=CC=C2C1=O
- hydrogen sulfide (MNXM1366460; chebi:29919), HS, charge -1, SMILES [H][S-]
- sulfite (MNXM726339; chebi:17359), O3S, charge -2, SMILES O=S([O-])[O-]

The same reaction in each source database:
- ModelSEED: H2S2O3 [inside] + mql7 [outside] = H+ [inside] + Sulfite [inside] + H2S [inside] + Menaquinone 7 [outside]

Names: Thiosulfate Reductase; TSULR3

Source identifiers: ModelSEED rxn13749
MetaNetX MNXR137695
